PPs inhibit cancer cell proliferation and induce apoptosis in cancer cells through the NF-kB and MAPK pathways
Natural Polyphyllins (I, II, D, VI, VII) Reverses Cancer Through Apoptosis, Autophagy, Mitophagy, Inflammation, and Necroptosis. Bashir Ahmad, et al. Onco Targets Ther. 2021;14:1821-1841. PMC7956893, F4

PPs inhibit cancer cell proliferation and induce apoptosis in cancer cells through the NF-kB and MAPK pathways. (A) In the NF-kB pathway, PPI+FC or Cisplatin inhibit the IKBα, which further inhibit the NF-kB p65, on one side its translocation to nucleus while on other side they inhibit the HOTAIR, MUCIN1 which further inhibit the HOTAIR translocation into nucleus. Once they inhibit the p65 and HOTAIR translocation into nucleus, they further inhibit VEGE, MMP-9, MUCIN1, DNMT1 and EZH2 which lead to inhibition of cell proliferation. (B) In the MAPK pathway, PPD and PPVII inhibit AKT, JNK1/2, and ERK1/2 expression, which further inhibit caspase-8, Bcl-2, and Bcl-xl while upregulating Bak and Bax, resulting in mitochondrial membrane permeability, allowing Cyt-c to translocate from the mitochondria into the cytoplasm. PPD and PPVII activate p38MAPK, thereby increasing Cyt-c expression; as a result, caspase-9 also becomes activated. PPD and PPVII also activate p38 and caspase-9, respectively. Upon activation, caspase-9 further activates caspase-3 and PARP, triggering the apoptosis of cancer cells.

Candidate Homo sapiens genes, from OCR of the figure and alias matching: AIR, CASP8, BAX, EZH2, DNMT1
